One subsystem of OptFlux repository model iLB1027, a genome-scale metabolic model of an organism that the file does not name: 6 reactions and 6 genes.
The model file names no subsystems; reactions are grouped by the subsystem or pathway that their identifiers have in BiGG, VMH, KEGG or MetaCyc, so a group may be only a fragment of its pathway.

- L-Homoserine + ATP => H+ + ADP + O-Phospho-L-homoserine in the chloroplast. homoserine kinase (EC 2.7.1.39), encoded by G_304242.
- H2O + O-Phospho-L-homoserine => L-Threonine + Phosphate in the chloroplast. threonine synthase (EC 4.2.3.1), encoded by G_310076.
- O-Phospho-L-homoserine + H2O => Phosphate + L-Threonine in the cytoplasm. threonine synthase (EC 4.2.3.1), encoded by G_300927.
- Glycine + Acetaldehyde <=> L-Threonine in the cytoplasm. threonine aldolase (EC 4.1.2.48, 4.1.2.5), encoded by G_309390.
- ATP + L-Aspartate => ADP + 4-Phospho-L-aspartate in the cytoplasm. aspartate kinase (EC 2.7.2.4), encoded by G_306602.
- L-Aspartate + ATP => 4-Phospho-L-aspartate + ADP in the chloroplast. Aspartate kinase (EC 2.7.2.4), encoded by G_306602 or G_306579.

Genes: G_304242, G_310076, G_300927, G_306602, G_306579, G_309390

Subsystem: Threonine and Lysine Metabolism